ModelSEED biochemistry: compounds

di-trans,deca-cis-tridecaprenyl diphosphate (cpd40084): formula C65H105O7P2, charge -3; SMILES CC(C)=CCC/C(C)=C/CC/C(C)=C/CC/C(C)=C\CC/C(C)=C\CC/C(C)=C\CC/C(C)=C\CC/C(C)=C\CC/C(C)=C\CC/C(C)=C\CC/C(C)=C\CC/C(C)=C\CC/C(C)=C\COP(=O)([O-])OP(=O)([O-])[O-]; InChIKey DZNALTJEOIIEJL-AIPXUUHZSA-K; synonyms (2Z,6Z,10Z,14Z,18Z,22Z,26Z,30Z,34Z,38Z,42E,46E)-3,7,11,15,19,23,27,31,35,39,43,47,51-tridecamethyldopentaconta-2,6,10,14,18,22,26,30,34,38,42,46,50-tridecaen-1-yl diphosphate; di-trans,poly-cis-tridecaprenyl diphosphate trianion; di-trans,poly-cis-tridecaprenyl diphosphate(3-); ChEBI 60385; reaction: 10 Isopentenyldiphosphate + (2Z,6E)-Farnesyl diphosphate => 10 PPi + di-trans,deca-cis-tridecaprenyl diphosphate (rxn49800)
di-trans,nona-cis-dodecaprenyl diphosphate (cpd40085): formula C60H97O7P2, charge -3; SMILES CC(C)=CCC/C(C)=C/CC/C(C)=C/CC/C(C)=C\CC/C(C)=C\CC/C(C)=C\CC/C(C)=C\CC/C(C)=C\CC/C(C)=C\CC/C(C)=C\CC/C(C)=C\CC/C(C)=C\COP(=O)([O-])OP(=O)([O-])[O-]; InChIKey WURMRKUXTPWSRM-VAWIHWGVSA-K; synonyms (2Z,6Z,10Z,14Z,18Z,22Z,26Z,30Z,34Z,38E,42E)-3,7,11,15,19,23,27,31,35,39,43,47-dodecamethyloctatetraconta-2,6,10,14,18,22,26,30,34,38,42,46-dodecaen-1-yl diphosphate; di-trans,poly-cis-dodecaprenyl diphosphate trianion; di-trans,poly-cis-dodecaprenyl diphosphate(3-); ChEBI 60386; reaction: 9 Isopentenyldiphosphate + (2Z,6E)-Farnesyl diphosphate => 9 PPi + di-trans,nona-cis-dodecaprenyl diphosphate (rxn49798)
di-trans,undeca-cis-tetradecaprenyl diphosphate (cpd40086): formula C70H113O7P2, charge -3; SMILES CC(C)=CCC/C(C)=C/CC/C(C)=C/CC/C(C)=C\CC/C(C)=C\CC/C(C)=C\CC/C(C)=C\CC/C(C)=C\CC/C(C)=C\CC/C(C)=C\CC/C(C)=C\CC/C(C)=C\CC/C(C)=C\CC/C(C)=C\COP(=O)([O-])OP(=O)([O-])[O-]; InChIKey WHKGBQNORGVQHY-OFOSNDHYSA-K; synonyms (2Z,6Z,10Z,14Z,18Z,22Z,26Z,30Z,34Z,38Z,42Z,46E,50E)-3,7,11,15,19,23,27,31,35,39,43,47,51,55-tetradecamethylhexapentaconta-2,6,10,14,18,22,26,30,34,38,42,46,50,54-tetradecaen-1-yl diphosphate; di-trans,poly-cis-tetradecaprenyl diphosphate trianion; di-trans,poly-cis-tetradecaprenyl diphosphate(3-); ChEBI 60387; reaction: 11 Isopentenyldiphosphate + (2Z,6E)-Farnesyl diphosphate => 11 PPi + di-trans,undeca-cis-tetradecaprenyl diphosphate (rxn49801)
a phosphatidylglycerol phosphate (cpd40091): formula C8H11O13P2R2, charge -3; SMILES *C(=O)OCC(COP(=O)([O-])OCC(O)COP(=O)([O-])[O-])OC(*)=O; ChEBI 60522; reaction: H2O + a phosphatidylglycerol phosphate <=> Phosphate + a phosphatidylglycerol (rxn49088)
a phosphatidylglycerol (cpd40092): formula C8H12O10PR2, charge -1; SMILES *C(=O)OCC(COP(=O)([O-])OCC(O)CO)OC(*)=O; ChEBI 60523; reaction: H2O + a phosphatidylglycerol phosphate <=> Phosphate + a phosphatidylglycerol (rxn49088)
streptothricin D acid (cpd40097): formula C31H65N12O11, charge 5; SMILES NC(=O)O[C@@H]1[C@@H](O)[C@@H](NC(=O)C[C@@H]([NH3+])CCCNC(=O)C[C@@H]([NH3+])CCCNC(=O)C[C@@H]([NH3+])CCC[NH3+])[C@H](NC2=[NH+][C@H]([C@H](O)C[NH3+])[C@@H](C(=O)[O-])N2)O[C@@H]1CO; InChIKey DLWGZGTWTREZQM-UFFKCXTPSA-S; synonyms (2E,4S,5S)-2-{[(2R,3R,4S,5R,6R)-3-{[(3S)-3-ammonio-6-{[(3S)-3-ammonio-6-{[(3S)-3,6-diammoniohexanoyl]amino}hexanoyl]amino}hexanoyl]amino}-5-(carbamoyloxy)-4-hydroxy-6-(hydroxymethyl)tetrahydro-2H-pyran-2-yl]iminio}-5-[(1R)-2-ammonio-1-hydroxyethyl]imidazolidine-4-carboxylate; ChEBI 60839; reaction: streptothricin D acid => H2O + streptothricin D (rxn49813)
D-hexose 6-phosphate (cpd40104): formula C6H11O9P, charge -2; SMILES O=P([O-])([O-])OC[C@H]1OC(O)C(O)C(O)C1O; InChIKey NBSCHQHZLSJFNQ-KNZZERQRSA-L; ChEBI 61567; reaction: ATP + D-hexose <=> ADP + H+ + D-hexose 6-phosphate (rxn49502)
2-methylbutyronitrile (cpd40105): formula C5H9N, charge 0; SMILES CCC(C)C#N; InChIKey RCEJCSULJQNRQQ-UHFFFAOYSA-N; synonyms 2-Cyanobutane; 2-methylbutanenitrile; alpha-Methylbutyronitrile; s-butyl cyanide; sec-butyl cyanide; ChEBI 61669; reaction: NADPH + O2 + H+ + 2-methylbutyronitrile => H2O + NADP + 2-Hydroxy-2-methylbutyronitriles (rxn49833)
L-prolinylglycine (cpd40107): formula C7H12N2O3, charge 0; SMILES O=C([O-])CNC(=O)[C@@H]1CCC[NH2+]1; InChIKey RNKSNIBMTUYWSH-YFKPBYRVSA-N; synonyms L-prolyl-glycine; Pro-Gly; prolylglycine; MetaCyc CPD-23018; ChEBI 61696; reaction: H2O + L-prolinylglycine => Glycine + L-Proline (rxn49848)
L-alanyl-gamma-D-glutamyl-meso-diaminoheptanedioate-D-alanine (cpd40114): formula C18H30N5O9, charge -1; SMILES C[C@H]([NH3+])C(=O)N[C@H](CCC(=O)N[C@H](CCC[C@H]([NH3+])C(=O)[O-])C(=O)N[C@H](C)C(=O)[O-])C(=O)[O-]; InChIKey VFGFFQOPKZHQLZ-RNWYCLNJSA-M; synonyms (2S,6R)-2-azaniumyl-6-{[(4R)-4-{[(2S)-2-azaniumylpropanoyl]amino}-4-carboxylatobutanoyl]amino}-7-{[(1R)-1-carboxylatoethyl]amino}-7-oxoheptanoate; L-Ala-gamma-D-Glu-Dap-D-Ala anion; L-Ala-gamma-D-Glu-Dap-D-Ala(1-); L-Ala-gamma-D-Glu-meso-Dap-D-Ala anion; ChEBI 61983; reaction: H2O + L-alanyl-gamma-D-glutamyl-meso-diaminoheptanedioate-D-alanine <=> D-Alanine + L-alanyl-gamma-D-glutamyl-meso-diaminoheptanedioate (rxn49913)
2-methylisoborneol (cpd40115): formula C11H20O, charge 0; SMILES CC1(C)[C@@H]2CC[C@@]1(C)[C@](C)(O)C2; InChIKey LFYXNXGVLGKVCJ-FBIMIBRVSA-N; synonyms (1R,2R,4R)-1,2,7,7-tetramethylbicyclo[2.2.1]heptan-2-ol; (1R-exo)-1,2,7,7-tetramethylbicyclo(2.2.1)heptan-2-ol; MIB; exo-1,2,7,7-tetramethylbicyclo(2.2.1)heptan-2-ol; ChEBI 61987; reaction: H2O + (E)-2-Methylgeranyl diphosphate => PPi + 2-methylisoborneol (rxn50081)
6beta-hydroxyprogesterone (cpd40125): formula C21H30O3, charge 0; SMILES CC(=O)[C@H]1CC[C@H]2[C@@H]3C[C@@H](O)C4=CC(=O)CC[C@]4(C)[C@H]3CC[C@]12C; InChIKey PWCLWZOSAFOXFL-CXICGXRGSA-N; synonyms (6beta)-6-hydroxypregn-4-ene-3,20-dione; 3,20-dioxopregn-4-en-6beta-ol; 6beta-hydroxy-4-pregnen-3,20-dione; 6beta-hydroxy-4-pregnene-3,20-dione; 6beta-hydroxydeoxycorticosterone; ChEBI 62117; reaction: O2 + Progesterone + reduced [NADPH--hemoprotein reductase] <=> H2O + H+ + 6beta-hydroxyprogesterone + oxidized [NADPH--hemoprotein reductase] (rxn52430)
(2E,4E)-octadienoyl-CoA (cpd40127): formula C29H42N7O17P3S, charge -4; SMILES CCC/C=C/C=C/C(=O)SCCNC(=O)CCNC(=O)[C@H](O)C(C)(C)COP(=O)([O-])OP(=O)([O-])OC[C@H]1O[C@@H](n2cnc3c(N)ncnc32)[C@H](O)[C@@H]1OP(=O)([O-])[O-]; InChIKey HOQIPZYVEOMJGX-FPWOLYQWSA-J; synonyms (2E,4E)-octa-2,4-dienoyl-CoA(4-); (E,E)-octa-2,4-dienoyl-CoA(4-); trans,trans-2,3,4,5-tetradehydroacyl-CoA (C8) (4-); trans-Delta(2),trans-Delta(4)-octadienoyl-CoA(4-); ChEBI 62243; reaction: (3E,5Z)-octadienoyl-CoA <=> (2E,4E)-octadienoyl-CoA (rxn52048)
alpha-L-Fuc-(1->2)-beta-D-Gal-(1->3)-D-GlcNAc (cpd40128): formula C20H35NO15, charge 0; SMILES CC(=O)N[C@H]1C(O)O[C@H](CO)[C@@H](O)[C@@H]1O[C@@H]1O[C@H](CO)[C@H](O)[C@H](O)[C@H]1O[C@@H]1O[C@@H](C)[C@@H](O)[C@@H](O)[C@@H]1O; InChIKey MGSDFCKWGHNUSM-GJGMMKECSA-N; synonyms (Gal)1 (GlcNAc)1 (LFuc)1; 6-deoxy-alpha-L-galactopyranosyl-(1->2)-beta-D-galactopyranosyl-(1->3)-2-acetamido-2-deoxy-D-glucopyranose; Anti H type 1 trisaccharide; Fucalpha(1-2)Galbeta(1-3)GlcNAc; Fucalpha1-2Galbeta1-3GlcNAc; Lewis H-1 antigen; WURCS=2.0/3,3,2/[a2122h-1x_1-5_2*NCC/3=O][a2112h-1b_1-5][a1221m-1a_1-5]/1-2-3/a3-b1_b2-c1; alpha-L-fucopyranosyl-(1->2)-beta-D-galactopyranosyl-(1->3)-2-(acetylamino)-2-deoxy-D-glucopyranose; ChEBI 62259; reaction: GDP-beta-L-fucose + alpha-L-Fuc-(1->2)-beta-D-Gal-(1->3)-D-GlcNAc <=> GDP + H+ + alpha-L-Fuc-(1->2)-beta-D-Gal-(1->3)-[alpha-L-Fuc-(1->4)]-D-GlcNAc (rxn55357)
alpha-L-Fuc-(1->2)-beta-D-Gal-(1->4)-D-GlcNAc (cpd40129): formula C20H35NO15, charge 0; SMILES CC(=O)N[C@H]1C(O)O[C@H](CO)[C@@H](O[C@@H]2O[C@H](CO)[C@H](O)[C@H](O)[C@H]2O[C@@H]2O[C@@H](C)[C@@H](O)[C@@H](O)[C@@H]2O)[C@@H]1O; InChIKey PHTAQVMXYWFMHF-GJGMMKECSA-N; synonyms 6-deoxy-alpha-L-galactopyranosyl-(1->2)-beta-D-galactopyranosyl-(1->4)-2-acetamido-2-deoxy-D-glucopyranose; Anti H type 2 trisaccharide; Fucalpha(1-2)Galbeta(1-4)GlcNAc; Fucalpha1-2Galbeta1-4GlcNAc; Lewis H-2 antigen; WURCS=2.0/3,3,2/[a2122h-1x_1-5_2*NCC/3=O][a2112h-1b_1-5][a1221m-1a_1-5]/1-2-3/a4-b1_b2-c1; alpha-L-fucopyranosyl-(1->2)-beta-D-galactopyranosyl-(1->4)-2-(acetylamino)-2-deoxy-D-glucopyranose; alpha-L-fucopyranosyl-(1->2)-beta-D-galactopyranosyl-(1->4)-2-acetamido-2-deoxy-D-glucopyranose; ChEBI 62263; reaction: GDP-beta-L-fucose + alpha-L-Fuc-(1->2)-beta-D-Gal-(1->4)-D-GlcNAc <=> GDP + H+ + alpha-L-Fuc-(1->2)-beta-D-Gal-(1->4)-[alpha-L-Fuc-(1->3)]-D-GlcNAc (rxn55358)
beta-D-galactosyl-(1->3)-[alpha-L-fucosyl-(1->4)]-N-acetyl-D-glucosamine (cpd40130): formula C20H35NO15, charge 0; SMILES CC(=O)N[C@H]1C(O)O[C@H](CO)[C@@H](O[C@@H]2O[C@@H](C)[C@@H](O)[C@@H](O)[C@@H]2O)[C@@H]1O[C@@H]1O[C@H](CO)[C@H](O)[C@H](O)[C@H]1O; InChIKey CFDVGUXRLQWLJX-QGTNPELVSA-N; synonyms 6-deoxy-alpha-L-galactopyranosyl-(1->4)-[beta-D-galactopyranosyl-(1->3)]-2-acetamido-2-deoxy-D-glucopyranose; Galb1-3(Fuca1-4)GlcNAc; Galbeta1-3(Fucalpha1-4)GlcNAc; Galbeta1-3[Fucalpha1-4]GlcNAc; Le(a); Lewis a antigen; Lewis a trisaccharide; WURCS=2.0/3,3,2/[a2122h-1x_1-5_2*NCC/3=O][a2112h-1b_1-5][a1221m-1a_1-5]/1-2-3/a3-b1_a4-c1; ChEBI 62265; reaction: Lacto-N-biose + GDP-beta-L-fucose <=> GDP + H+ + beta-D-galactosyl-(1->3)-[alpha-L-fucosyl-(1->4)]-N-acetyl-D-glucosamine (rxn55344)
(+)-abscisic acid D-glucopyranosyl ester (cpd40132): formula C21H30O9, charge 0; SMILES CC1=CC(=O)CC(C)(C)[C@@]1(O)/C=C/C(C)=C\C(=O)OC1O[C@H](CO)[C@@H](O)[C@H](O)[C@H]1O; InChIKey HLVPIMVSSMJFPS-VONZRBOSSA-N; synonyms (+)-(S)-ABA-GE; (+)-S-ABA-GE; ChEBI 62436; reaction: H2O + (+)-abscisic acid D-glucopyranosyl ester => H+ + beta-D-Glucose + (-)-ABA (rxn49999)
beta-D-glucopyranosyl trans-(+)-abscisate (cpd40133): formula C21H30O9, charge 0; SMILES CC1=CC(=O)CC(C)(C)[C@@]1(O)/C=C/C(C)=C/C(=O)O[C@@H]1O[C@H](CO)[C@@H](O)[C@H](O)[C@H]1O; InChIKey HLVPIMVSSMJFPS-CCXFUJSKSA-N; synonyms 1-O-{(2E,4S)-5-[(1S)-1-hydroxy-2,6,6-trimethyl-4-oxocyclohex-2-en-1-yl]-3-methylpenta-2,4-dienoyl}-beta-D-glucopyranose; 2-trans-(+)-ABA-beta-GE; 2-trans-(+)-abscisic acid beta-D-glucopyranosyl ester; ChEBI 62437; reaction: UDP-glucose + 2-trans-ABA <=> UDP + beta-D-glucopyranosyl trans-(+)-abscisate (rxn49991)
soyasapogenol A 3-O-beta-D-glucuronate (cpd40134): formula C36H57O10, charge -1; SMILES CC1(C)C[C@H]2C3=CC[C@@H]4[C@@]5(C)CC[C@H](O[C@@H]6O[C@H](C(=O)[O-])[C@@H](O)[C@H](O)[C@H]6O)[C@](C)(CO)[C@@H]5CC[C@@]4(C)[C@]3(C)CC[C@@]2(C)[C@H](O)[C@@H]1O; InChIKey CZJIMKNMPZTDKL-KYCUXGCASA-M; synonyms (3beta,21beta,22beta)-21,22,24-trihydroxyolean-12-en-3-yl beta-D-glucopyranosiduronate; soyasapogenol A 3-O-beta-glucuronide(1-); ChEBI 62443; reaction: UDPglucuronate + Soyasapogenol A <=> UDP + H+ + soyasapogenol A 3-O-beta-D-glucuronate (rxn50006)
(17Z)-protosta-17(20),24-dien-3beta-ol (cpd40135): formula C30H50O, charge 0; SMILES CC(C)=CCC/C(C)=C1/CC[C@@]2(C)[C@H]1CC[C@H]1[C@@]3(C)CC[C@H](O)C(C)(C)[C@@H]3CC[C@@]12C; InChIKey CKYVHRSYUPJCLG-PTZNGALWSA-N; synonyms (17Z)-ent-10alpha-dammara-17,24-dien-3alpha-ol; (3beta,8alpha,9beta,13alpha,14beta,17Z)-dammara-17,24-dien-3beta-ol; protosta-17(20)Z,24-dien-3beta-ol; protostadienol; ChEBI 62457; reaction: Squalene 2,3-oxide => (17Z)-protosta-17(20),24-dien-3beta-ol (rxn49986)
alpha-L-Fuc-(1->2)-beta-D-Gal-(1->4)-[alpha-L-Fuc-(1->3)]-D-GlcNAc (cpd40136): formula C26H45NO19, charge 0; SMILES CC(=O)N[C@H]1C(O)O[C@H](CO)[C@@H](O[C@@H]2O[C@H](CO)[C@H](O)[C@H](O)[C@H]2O[C@@H]2O[C@@H](C)[C@@H](O)[C@@H](O)[C@@H]2O)[C@@H]1O[C@@H]1O[C@@H](C)[C@@H](O)[C@@H](O)[C@@H]1O; InChIKey SRHNADOZAAWYLV-VIXGDSECSA-N; synonyms (Gal)1 (GlcNAc)1 (LFuc)2; 6-deoxy-alpha-L-galactopyranosyl-(1->3)-[6-deoxy-alpha-L-galactopyranosyl-(1->2)-beta-D-galactopyranosyl-(1->4)]-2-acetamido-2-deoxy-D-glucopyranose; Fucalpha1-2Galbeta1-4(Fucalpha1-3)GlcNAc; Le(y); Le(y) tetrasaccharide; Lewis Y; Lewis y antigen; Lewis y tetrasaccharide; ChEBI 62507; reaction: GDP-beta-L-fucose + alpha-L-Fuc-(1->2)-beta-D-Gal-(1->4)-D-GlcNAc <=> GDP + H+ + alpha-L-Fuc-(1->2)-beta-D-Gal-(1->4)-[alpha-L-Fuc-(1->3)]-D-GlcNAc (rxn55358)